Compound: (2S,3R)-3-Hydroxybutane-1,2,3-tricarboxylate
KEGG compound C04593
Also called: Methylisocitrate; Methylisocitric acid

[Properties]
Formula: C7H10O7
Exact mass: 206.0427
Mol weight: 206.15

[Reactions]
(2S,3R)-3-Hydroxybutane-1,2,3-tricarboxylate <=> Pyruvate + Succinate (R00409, EC 4.1.3.30)
(2S,3R)-3-Hydroxybutane-1,2,3-tricarboxylate <=> (Z)-But-2-ene-1,2,3-tricarboxylate + H2O (R04425, EC 4.2.1.99)

[Pathways]
Propanoate metabolism (map00640)
Metabolic pathways (map01100)
Microbial metabolism in diverse environments (map01120)
Carbon metabolism (map01200)

[Modules]
Methylcitrate cycle (M00982)

[Classification]
Lipids > FA  Fatty acyls > FA01 Fatty Acids and Conjugates > FA0105 Hydroxy fatty acids

[Cross-references]
PubChem: 7191
ChEBI: 15607
LIPIDMAPS: LMFA01050444
PDB-CCD: MIC[PDBj]
J-GLOBAL: J1.534.785F
